sucrose PTS system EIIBCA or EIIBC component
KEGG ortholog K02810
Symbol: scrA, sacP, sacX, ptsS
EC: 2.7.1.211

Reactions catalysed:
Sucrose + Protein N(pi)-phospho-L-histidine <=> Sucrose 6-phosphate + Protein histidine (R00811)

Pathways:
Starch and sucrose metabolism (map00500)
Phosphotransferase system (PTS) (map02060)

Functional classification:
KEGG Orthology (KO) > Brite Hierarchies > Protein families: signaling and cellular processes > Transporters
Enzymes > 2. Transferases > 2.7  Transferring phosphorus-containing groups > 2.7.1  Phosphotransferases with an alcohol group as acceptor > 2.7.1.211  protein-Npi-phosphohistidine---sucrose phosphotransferase
Transporters > Phosphotransferase system (PTS) > Enzyme II > Sucrose-specific II component

Genes in model organisms:
Bacillus subtilis subsp. subtilis 168: ybbF, sacP, sacX

Cross-references:
COG: COG1264 COG1263 COG2190
GO: 0008982
TC: 4.A.1.2.1 4.A.1.2.9 4.A.1.2.10 4.A.1.2.12

References:
Zeng L and Burne RA. Comprehensive mutational analysis of sucrose-metabolizing pathways in Streptococcus mutans reveals novel roles for the sucrose phosphotransferase system permease. J Bacteriol 195:833-43 (2013) doi:10.1128/JB.02042-12
Titgemeyer F et al. Molecular analysis of the scrA and scrB genes from Klebsiella pneumoniae and plasmid pUR400, which encode the sucrose transport protein Enzyme II Scr of the phosphotransferase system and a sucrose-6-phosphate invertase. Mol Gen Genet 250:197-206 (1996) PMID:8628219
